Thermodynamics of the reactions of glucose oxidase and catalase (EC 1.1.3.4 & 1.1.3.4), NIST TECRDB

β-D-glucose(aq) + 1/2 O2(aq) = D-glucono-1,5-lactone(aq) + H2O(liq)
  Schmidt H.-L.; Krisam G.; Grenner G.; Biochim. Biophys. Acta; 429 283 (1976). Method: calorimetry. Buffer: phosphate (0.066 mol dm-3).
  - ΔH -207.1 kJ/mol, T 303.15 K, pH 7.0
β-D-glucose(aq) + 1/2 O2(aq) = D-glucono-1,5-lactone(aq) + H2O(liq)
  H|ttl R.; Bohmhammel K.; Pritzkat K.; Wolf G.; Thermochim. Acta; 229 205 (1993). Method: calorimetry. Buffer: phosphate.
  - ΔH -223 kJ/mol, T 298.15 K, pH 6.86